Sema4g (MGI:MGI:1347047)
GO-CAM causal activity model. Organism: Mus musculus.

Annotated activities:
- Sema4g has protein binding; input Dlg4 [physical interaction: PMID 15978582]